System Xc −/GSH/GPX4 axis: An important antioxidant system for the ferroptosis in drug-resistant solid tumor therapy
System Xc −/GSH/GPX4 axis: An important antioxidant system for the ferroptosis in drug-resistant solid tumor therapy. Feng-Jiao Li, et al. Front Pharmacol. 2022;13:910292. PMC9465090, F1

The regulation pathway of System Xc−/GSH/GPx4 in ferroptosis. ① System Xc− transport cystine into the cell and reverse Glu out of the cell in a 1:1 ratio. ② Cystine absorbed by System Xc− is reduced to cysteine by G-SH or TrxR1. ③ Then GCL links cysteine and glutamate to produce γ-GC. ④ γ-GC and Gly are catalyzed by GSS to produce G-SH. ⑤In the catalytic cycle of GPx4, the GPx4-SeH is oxidized by the P-LOOH to GPx4-SeOH, while G-SH can reduce -SeOH and further activates GPx4, releasing GS-SG to prevent GPx4 from being inactivated. ⑥GS-SG is reduced to G-SH under the action of GR and Coenzyme NADPH. Since P-LOOH is reduced to PLOH by GPx4-SeH, ferroptosis is inhibited. ⑦Fe2+ can produce a large number of PLOOH through the Fenton reaction.

Candidate Homo sapiens genes, from OCR of the figure and alias matching: ATF3, EGFR, LCN2, ATF4, RRM2, SLC7A11, SLC3A2, GSS, LOX, GPX4, KLHL27, TRIT1, SP1
Candidate Mus musculus genes, from OCR of the figure and alias matching: Atf3, Egfr, Lcn2, Atf4, Rrm2, Slc7a11, Slc3a2, Gss, Lox, Gpx4, sch, Ipp, Trit1, Spl, Sp1
